MNXR116090: nitrile hydratase

Reaction: an aliphatic nitrile (MNXM728769) + H2O (WATER) = a monocarboxylic acid amide (MNXM731271)
Not balanced or not checked.
EC numbers: 4.2.1.84 (nitrile hydratase)

The same reaction in each source database:
- MetaCyc NITRILE-HYDRATASE-RXN: a primary aliphatic amide <= an aliphatic nitrile + H2O
